Pathway figure: MicroRNAs in the Regulation of RIG-I-like Receptor Signaling Pathway: Possible Strategy for Viral Infection and Cancer
Paper: MicroRNAs in the Regulation of RIG-I-like Receptor Signaling Pathway: Possible Strategy for Viral Infection and Cancer. Dengwang Chen, et al. Biomolecules. 2023 Sep;13(9):1344. PMC10526236, F4
Possible Homo sapiens genes, matched automatically to the figure's text: TRIM25, RNF123, MIR489, TRAF6, MAVS, IRF3, IRF7

Caption: MicroRNAs regulate the RIG-I-like receptor signaling pathway. RIG-I and MDA5 recognize a complementary set of viral cytosolic dsRNA ligands. Their activation is tightly regulated by phosphorylation, ubiquitination, and host proteins such as LGP2. RIG-I and MDA5 signal to MAVS, and then induce NF-κB and IRF3/7 to enter the nucleus, which promotes the release of type I IFNs and inflammatory cytokines. The activity of RIG-I and MDA5 can be regulated by several E3 ubiquitin ligases, including TRIM25 and RNF123. The circled ‘P’ indicates phosphorylation, and the circled ‘Ub’ indicates ubiquitination. MiR-BART6–3p, miR-4423–3p, miR-340–5p, miR-545, miR-145, miR-146a, miR-218, miR-485, miR-149, miR-92a, and miR-582–3p target RIG-I; miR-34b-5p, miR-203, and miR-145-5p target MDA5; miR-122 targets DAK to inhibit the expression of MDA5; miR-30a and miR-202-5p target TRIM25; miR-155 and miR-33 target AMPK; miR-200c targets CNTN1 to regulate MAVS, while miR-3570 directly targets MAVS; miR-489 and miR-146a-5p target TRAF6; and miR-9–5p targets NF-κB. MicroRNA let-7b targets IKKα. These microRNAs directly or indirectly regulate the RIG-I-like receptor signaling pathway to play antiviral, antitumor, or immunomodulatory roles.
